Equation: L-asparagine + H2O = L-aspartate + NH4(+)
Left side:
- L-asparagine [L-asparagine zwitterion]: CHEBI:58048; formula C4H8N2O3, charge 0; SMILES NC(=O)C[C@H]([NH3+])C(=O)[O-]
- H2O [water]: CHEBI:15377; formula H2O, charge 0; SMILES O
Right side:
- L-aspartate [L-aspartate(1−)]: CHEBI:29991; formula C4H6NO4, charge -1; SMILES [NH3+][C@@H](CC(=O)[O-])C(=O)[O-]
- NH4(+) [ammonium]: CHEBI:28938; formula H4N, charge 1; SMILES [NH4+]
Reaction SMILES (left to right): NC(=O)C[C@H]([NH3+])C(=O)[O-].[H]O[H]>>[NH3+][C@@H](CC(=O)[O-])C(=O)[O-].[H][N+]([H])([H])[H]
Status: approved, chemically balanced.
Specific form of: a monocarboxylic acid amide + H2O = a monocarboxylate + NH4(+) (RHEA:12020)

Enzymes curated in Swiss-Prot (53 proteins, 39 organisms):
- Arabidopsis thaliana (Mouse-ear cress): AMI1 (Q9FR37; physiological direction left-to-right; experimental; PMID:12620340)
- Dirofilaria immitis (Canine heartworm): (Q9U518; experimental; PMID:10579432)
- Escherichia coli (strain K12): ansB (P00805; experimental; PMID:8706862); ansA (P0A962; experimental; PMID:17451745)
- Homo sapiens (Human): ASRGL1 (Q7L266; experimental; PMID:19839645, PMID:22891768, PMID:27106100); ASPG (Q86U10; physiological direction left-to-right; by similarity)
- Mycobacterium tuberculosis (strain ATCC 25618 / H37Rv): ansA (P9WPX5; experimental; PMID:24586151, PMID:33412160)
- Pseudomonas fluorescens biotype A: ansB (O68897; experimental; PMID:10499283)
- Pyrobaculum calidifontis (strain DSM 21063 / JCM 11548 / VA1): Pcal_0970 (A3MUS8; experimental; PMID:30361879)
- Pyrococcus abyssi (strain GE5 / Orsay): PYRAB02120 (Q9V262; experimental; PMID:34076169)
- Pyrococcus furiosus (strain ATCC 43587 / DSM 3638 / JCM 8422 / Vc1): PF2047 (Q8TZE8; experimental; PMID:20370616, PMID:22166247); PF0142 (Q8U4E6; by similarity)
- Rattus norvegicus (Rat): Aspg (O88202; physiological direction left-to-right; experimental; PMID:9575212); Asrgl1 (Q8VI04; experimental; PMID:12753071)
- Thermococcus kodakarensis (strain ATCC BAA-918 / JCM 12380 / KOD1) (Pyrococcus kodakaraensis (strain KOD1)): TK2246 (Q5JHT1; experimental; PMID:31923515, PMID:35607391); TK1656 (Q5JIW4; experimental; PMID:23648103, PMID:24442710)
- Acinetobacter glutaminasificans: ansB (P10172)
- Bacillus licheniformis: ansA (P30363)
- Bacillus subtilis (strain 168): ansZ (O34482); ansA (P26900)
- Bos taurus (Bovine): ASRGL1 (Q32LE5; by similarity)
- Danio rerio (Zebrafish) (Brachydanio rerio): asrgl1 (Q5BKW9; by similarity)
- Deinococcus radiodurans (strain ATCC 13939 / DSM 20539 / JCM 16871 / CCUG 27074 / LMG 4051 / NBRC 15346 / NCIMB 9279 / VKM B-1422 / R1): ansA (Q9RRX9)
- Delftia acidovorans (Pseudomonas acidovorans) (Comamonas acidovorans): ansB (P83712; by similarity)
- Dickeya chrysanthemi (Pectobacterium chrysanthemi) (Erwinia chrysanthemi): ansB (P06608)
- Dictyostelium discoideum (Social amoeba): DDB_G0279357 (Q54WW4)
- Drosophila melanogaster (Fruit fly): CG7860 (Q9VXT7; by similarity)
- Drosophila pseudoobscura pseudoobscura (Fruit fly): GA20639 (Q29I93; by similarity)
- Escherichia coli O157:H7: ansA (P0A963)
- Haemophilus influenzae (strain ATCC 51907 / DSM 11121 / KW20 / Rd): ansB (P43843)
- Helicobacter pylori (strain ATCC 700392 / 26695) (Campylobacter pylori): ansA (O25424)
- Helicobacter pylori (strain J99 / ATCC 700824) (Campylobacter pylori J99): ansA (Q9ZLB9)
- Macaca fascicularis (Crab-eating macaque) (Cynomolgus monkey): ASRGL1 (Q4R7U8; by similarity)
- Mus musculus (Mouse): Aspg (A0JNU3; physiological direction left-to-right; by similarity); Asrgl1 (Q8C0M9; by similarity)
- Mycobacterium bovis (strain ATCC BAA-935 / AF2122/97): ansA (P63628; by similarity)
- Mycobacterium leprae (strain TN): ansA (Q9X7E6; by similarity)
- Mycobacterium tuberculosis (strain CDC 1551 / Oshkosh): ansA (P9WPX4; by similarity)
- Pseudomonas aeruginosa (strain ATCC 15692 / DSM 22644 / CIP 104116 / JCM 14847 / LMG 12228 / 1C / PRS 101 / PAO1): ansB (Q9I407)
- Pseudomonas putida (strain ATCC 47054 / DSM 6125 / CFBP 8728 / NCIMB 11950 / KT2440): ansB (Q88K39)
- Pseudomonas sp. (strain ATCC 29598 / 7A): ansB (P10182)
- Pyrococcus horikoshii (strain ATCC 700860 / DSM 12428 / JCM 9974 / NBRC 100139 / OT-3): PH0232 (O57971; by similarity)
- Saccharomyces cerevisiae (strain ATCC 204508 / S288c) (Baker's yeast): ASP3-2 (P0CX77); ASP3-3 (P0CX78); ASP3-4 (P0CX79); ASP3-1 (P0CZ17); ASP1 (P38986)
- Schizosaccharomyces pombe (strain 972 / ATCC 24843) (Fission yeast): SPAC186.03 (P87015); SPBPB21E7.09 (Q8NKC0); SPAP8B6.05c (Q8TFF8); SPAC977.12 (Q9UTS7)
- Wolinella succinogenes (strain ATCC 29543 / DSM 1740 / CCUG 13145 / JCM 31913 / LMG 7466 / NCTC 11488 / FDC 602W) (Vibrio succinogenes): ansA (P50286)
- Xenopus laevis (African clawed frog): asrgl1 (Q6GM78; by similarity)

Literature: PMID:17451745, PMID:12620340, PMID:8068664, PMID:19839645, PMID:22891768, PMID:10684596, PMID:12753071, PMID:3379033, PMID:9575212

Enzyme classification: EC 3.5.1.1, asparaginase; EC 3.5.1.38, glutamin-(asparagin-)ase
Gene Ontology function: GO:0004067 asparaginase activity
Cross-references: EcoCyc ASPARAGHYD-RXN; MetaCyc ASPARAGHYD-RXN; M-CSA M0029; Reactome R-HSA-6797627.4; KEGG R00485
Comment: RHEA:21016 part of RHEA:11188 Published in: Yanase, H., Sakai, T., Tonomuro, K. (1983). "Purification, crystallization and some properties of beta-cyano-L-alanine-degrading enzyme in Pseudomonas sp. 13." Agric. Biol. Chem. 47:473-482. DOI:10.1271/bbb1961.47.473
Rhea entry RHEA:21016.
